Reactions recorded in ECMDB (Escherichia coli K-12 MG1655)

Acetyl-CoA + Adenosine triphosphate + Hydrogen carbonate <=> ADP + Hydrogen ion + Malonyl-CoA + Phosphate (R00742; PMID 21988831)
Hydroxypyruvic acid <=> Tartronate semialdehyde (R01394; PMID 22102590, 21988831)
Propionic acid + Adenosine triphosphate + Coenzyme A => Propionyl-CoA + Adenosine monophosphate + Pyrophosphate (PW_R003496)
Propionyl-CoA + Water + Oxalacetic acid => Coenzyme A + Hydrogen ion + 2-Methylcitric acid + Methylcitric acid (PW_R003497)
2-Methylcitric acid + Methylcitric acid => Water + Cis-2-Methylaconitate (PW_R003498)
Cis-2-Methylaconitate => Water + Methylisocitric acid (PW_R003499)
Succinic acid + Propionyl-CoA => Propionic acid + Succinyl-CoA (PW_R003501)
Succinyl-CoA => Methylmalonyl-CoA (PW_R003502)
Methylmalonyl-CoA + Hydrogen ion => Carbon dioxide + Propionyl-CoA (PW_R003503)
Sucrose + Water <=> D-Fructose + D-Glucose (PW_R003504)
Alpha-D-glucose 1-phosphate + Amylose <=> Phosphate + Glycogen (PW_R003507)
Maltotetraose + Phosphate => Maltotriose + Alpha-D-glucose 1-phosphate (PW_R003522)
Amylose <=> Glycogen (PW_R003508)
ADP-Glucose + Amylose <=> Amylose + Adenosine diphosphate + ADP (PW_R003512)
UDP-Glucose + Alpha-D-glucose 6-phosphate => Uridine 5'-diphosphate + Trehalose 6-phosphate + Hydrogen ion (PW_R003513)
Trehalose 6-phosphate + Water => Phosphate + α,α-trehalose (PW_R003514)
α,α-trehalose + Water => alpha-D-Glucose + Beta-D-Glucose + b-D-Glucose (PW_R003516)
UDP-Glucose + D-Fructose <=> Sucrose + Phosphate (PW_R003518)
Allantoin + Water => Allantoic acid + Hydrogen ion (PMID 21988831)
D-Fructose + Alpha-D-glucose 1-phosphate <=> Phosphate + Sucrose (PW_R003519)
Glycogen + Phosphate => Alpha-D-glucose 1-phosphate + Dextrin (PW_R003520)
Dextrin + Water => debranched limit dextrin + Maltotetraose (PW_R003521)
Carbamoylphosphate + L-Aspartic acid => Phosphate + Hydrogen ion + N-carbamoyl-L-aspartate (PW_R003526)
N-carbamoyl-L-aspartate + Hydrogen ion => Water + 4,5-Dihydroorotic acid (PW_R003527)
4,5-Dihydroorotic acid + Ubiquinone-1 => Ubiquinol-1 + Orotic acid (PW_R003528)
Orotic acid + Phosphoribosyl pyrophosphate => Pyrophosphate + Orotidylic acid (PW_R003529)
Uridine 5'-monophosphate + Adenosine triphosphate => Adenosine diphosphate + Uridine 5'-diphosphate + ADP (PW_R003531)
Adenosine triphosphate + Glyceric acid => 3-Phosphoglycerate + ADP + Hydrogen ion (PMID 21988831)
Uridine triphosphate + L-Glutamine + Water + Adenosine triphosphate => Adenosine diphosphate + Hydrogen ion + Phosphate + L-Glutamic acid + Cytidine triphosphate + ADP + L-Glutamate (PW_R003533)
CDP + reduced thioredoxin => Water + oxidized thioredoxin + dCDP (PW_R003535)
Deoxyuridine triphosphate + Water => Phosphate + Hydrogen ion + dUMP (PW_R003539)
Caprylic acid + a holo-[acyl-carrier protein] + Adenosine triphosphate => Octanoyl-[acyl-carrier protein] + Adenosine monophosphate + Pyrophosphate (PW_R003562)
L-Serine => Water + Hydrogen ion + 2-Aminoacrylic acid (PW_R003672)
NADPH + Hydrogen ion + 1-Deoxy-D-xylulose 5-phosphate => NADP + 2-C-methyl-D-erythritol 4-phosphate (PW_R003688)
2-C-methyl-D-erythritol 4-phosphate + Cytidine triphosphate + Hydrogen ion => Pyrophosphate + 4-(cytidine 5'-diphospho)-2-C-methyl-D-erythritol + 4-(Cytidine 5'-diphospho)-2-C-methyl-D-erythritol (PW_R003689)
D-Ribulose 5-phosphate => 1-Deoxy-L-glycero-tetrulose 4-phosphate + Formic acid + Hydrogen ion (PW_R003846)
Allantoic acid + 2 Hydrogen ion + 2 Water => Carbon dioxide + 2 Ammonium + (S)-Ureidoglycolic acid (PMID 21988831)
4-(cytidine 5'-diphospho)-2-C-methyl-D-erythritol + Adenosine triphosphate + 4-(Cytidine 5'-diphospho)-2-C-methyl-D-erythritol => Adenosine diphosphate + Hydrogen ion + 2-phospho-4-(cytidine 5'-diphospho)-2-C-methyl-D-erythritol + ADP + 2-Phospho-4-(cytidine 5'-diphospho)-2-C-methyl-D-erythritol (PW_R003690)
2-phospho-4-(cytidine 5'-diphospho)-2-C-methyl-D-erythritol + 2-Phospho-4-(cytidine 5'-diphospho)-2-C-methyl-D-erythritol => Cytidine monophosphate + 2-C-Methyl-D-erythritol-2,4-cyclodiphosphate (PW_R003691)
2-Phospho-4-(cytidine 5'-diphospho)-2-C-methyl-D-erythritol => 2-C-Methyl-D-erythritol 2,4-cyclodiphosphate + Cytidine monophosphate (PW_R003842)
2-C-Methyl-D-erythritol-2,4-cyclodiphosphate + a reduced flavodoxin => Water + Hydrogen ion + an oxidized flavodoxin + 1-Hydroxy-2-methyl-2-(E)-butenyl 4-diphosphate (PW_R003692)
1-Hydroxy-2-methyl-2-(E)-butenyl 4-diphosphate + Hydrogen ion + NADPH => Water + NADPH + Isopentenyl pyrophosphate (PW_R003693)
1-Hydroxy-2-methyl-2-(E)-butenyl 4-diphosphate + Hydrogen ion + NADPH => NADP + Water + Dimethylallylpyrophosphate (PW_R003694)
Isopentenyl pyrophosphate <=> Dimethylallylpyrophosphate (PW_R003695)
Dimethylallylpyrophosphate + Isopentenyl pyrophosphate => Pyrophosphate + Geranyl-PP (PW_R003696)
Geranyl-PP + Isopentenyl pyrophosphate => Pyrophosphate + Farnesyl pyrophosphate (PW_R003697)
Farnesyl pyrophosphate + 8 Isopentenyl pyrophosphate => 8 Pyrophosphate + di-trans,octa-cis-undecaprenyl diphosphate (PW_R003698)
NAD + (S)-Ureidoglycolic acid <=> Hydrogen ion + NADH + Oxalureate (R02935; PMID 21988831)
Farnesyl pyrophosphate + 5 Isopentenyl pyrophosphate => 5 Pyrophosphate + Octaprenyl diphosphate (PW_R003699)
di-trans,octa-cis-undecaprenyl phosphate + Uridine diphosphate-N-acetylglucosamine => Uridine 5'-monophosphate + N-acetyl-α-D-glucosaminyl-diphospho-ditrans,octacis-undecaprenol (PW_R003700)
N-acetyl-α-D-glucosaminyl-diphospho-ditrans,octacis-undecaprenol + UDP-ManNAcA => Uridine 5'-diphosphate + Hydrogen ion + Undecaprenyl N-acetyl-glucosaminyl-N-acetyl-mannosaminuronate pyrophosphate + Undecaprenyl-diphospho-N-acetylglucosamine-N-acetylmannosaminuronate (PW_R003701)
Undecaprenyl N-acetyl-glucosaminyl-N-acetyl-mannosaminuronate pyrophosphate + TDP-Fuc4NAc + Undecaprenyl-diphospho-N-acetylglucosamine-N-acetylmannosaminuronate => Hydrogen ion + dTDP + Undecaprenyl N-acetyl-glucosaminyl-N-acetyl-mannosaminuronate-4-acetamido-4,6-dideoxy-D-galactose pyrophosphate + Undecaprenyl-diphospho N-acetylglucosamine-N-acetylmannosaminuronate-N-acetamido-4,6-dideoxy-D-galactose (PW_R003702)
Acetyl-CoA + dTDP-thomosamine => TDP-Fuc4NAc + Coenzyme A + Hydrogen ion (PW_R003703)
L-Glutamic acid + dTDP-4-dehydro-6-deoxy-D-glucose + L-Glutamate => Oxoglutaric acid + dTDP-thomosamine (PW_R003704)
dTDP-D-Glucose => dTDP-4-dehydro-6-deoxy-D-glucose + Water (PW_R003705)
Thymidine 5'-triphosphate + Hydrogen ion + Glucose 1-phosphate => Pyrophosphate + dTDP-D-Glucose (PW_R003706)
Isocitric acid <=> Succinic acid + Glyoxylic acid (PW_R003710)
5-Aminoimidazole ribonucleotide + Adenosine triphosphate + Hydrogen carbonate => 5-Phosphoribosyl-5-carboxyaminoimidazole + ADP + Hydrogen ion + Phosphate (PMID 21988831)
4-Hydroxybenzoic acid + Octaprenyl diphosphate => Pyrophosphate + 3-Octaprenyl-4-hydroxybenzoate (PW_R003716)
2-Octaprenylphenol + Hydrogen ion + NADPH + Oxygen => NADP + Water + 2-Octaprenyl-6-hydroxyphenol (PW_R003718)